Relations of Homo sapiens ITPKB in PhosphoSitePlus, through Pathway Commons

ITPKB has its phosphorylation controlled by CAMK2G [PMID 18669648, 20363803, 21712546, 22115753, 22496350, 22617229 and 7 more].